Progress in understanding the role and mechanism of miRNAs in osteoporosis
Progress in understanding the role and mechanism of miRNAs in osteoporosis. Feifei Meng, et al. Front Endocrinol (Lausanne). 2025;16(NA). PMC12401710, F1

Production and action pathway of exosomal miRNAs

Text mining of the figure suggests these Homo sapiens genes: AGO1, AGO2, ERVW-4, DROSHA, DGCR8, DICER1, SCPEP1, FBXW7, APP, AAAS, AAA1
